Medetomidine
Canis lupus familiaris, Comparative Toxicogenomics Database, MeSH D020926

Effects on cell and tissue processes:
- Atropine inhibits the reaction [Medetomidine results in decreased regulation of heart rate], in Cardiovascular System (PMID 1684074)
- Glycopyrrolate inhibits the reaction [Medetomidine results in decreased regulation of heart rate], in Cardiovascular System (PMID 1684074)
- Medetomidine results in decreased regulation of heart rate, in Cardiovascular System (PMID 1684074)
